THAP10 (THAP domain containing 10)
Signalling relations curated in SPIKE. Organism: Homo sapiens.

Interacts with: DYNLL2 (IP) [PMID 16189514]; KRTAP4-12 (IP) [PMID 16189514, 16713569]